RHEA:33947: 2-deoxystreptamine N-acetyl-D-glucosaminyltransferase

Enzyme classification: EC 2.4.1.283, 2-deoxystreptamine N-acetyl-D-glucosaminyltransferase
Equation: 2-deoxystreptamine + UDP-N-acetyl-alpha-D-glucosamine = 2'-N-acetylparomamine + UDP + H(+)
Left side:
- 2-deoxystreptamine [2-deoxystreptamine(2+)]: CHEBI:65069; formula C6H16N2O3, charge 2; SMILES [NH3+][C@@H]1C[C@H]([NH3+])[C@@H](O)[C@H](O)[C@H]1O
- UDP-N-acetyl-alpha-D-glucosamine [UDP-N-acetyl-α-D-glucosamine(2−)]: CHEBI:57705; formula C17H25N3O17P2, charge -2; SMILES CC(=O)N[C@H]1[C@@H](OP(=O)([O-])OP(=O)([O-])OC[C@H]2O[C@@H](n3ccc(=O)[nH]c3=O)[C@H](O)[C@@H]2O)O[C@H](CO)[C@@H](O)[C@@H]1O
Right side:
- 2'-N-acetylparomamine [2'-N-acetylparomamine(2+)]: CHEBI:65010; formula C14H29N3O8, charge 2; SMILES CC(=O)N[C@H]1[C@@H](O[C@H]2[C@H](O)[C@@H](O)[C@H]([NH3+])C[C@@H]2[NH3+])O[C@H](CO)[C@@H](O)[C@@H]1O
- UDP [UDP(3−)]: CHEBI:58223; formula C9H11N2O12P2, charge -3; SMILES O=c1ccn([C@@H]2O[C@H](COP(=O)([O-])OP(=O)([O-])[O-])[C@@H](O)[C@H]2O)c(=O)[nH]1
- H(+) [hydron]: CHEBI:15378; formula H, charge 1; SMILES [H+]
Reaction SMILES (left to right): [NH3+][C@@H]1C[C@H]([NH3+])[C@@H](O)[C@H](O)[C@H]1O.CC(=O)N[C@H]1[C@@H](OP(=O)([O-])OP(=O)([O-])OC[C@H]2O[C@@H](N3C=CC(=O)NC3=O)[C@H](O)[C@@H]2O)O[C@H](CO)[C@@H](O)[C@@H]1O>>CC(=O)N[C@H]1[C@@H](O[C@H]2[C@H](O)[C@@H](O)[C@H]([NH3+])C[C@@H]2[NH3+])O[C@H](CO)[C@@H](O)[C@@H]1O.O=C1C=CN([C@@H]2O[C@H](COP(=O)([O-])OP(=O)([O-])[O-])[C@@H](O)[C@H]2O)C(=O)N1.[H+]
Status: approved, chemically balanced.
Gene Ontology function: GO:0102319 2-deoxystreptamine N-acetyl-D-glucosaminyltransferase activity
Cross-references: MetaCyc RXN-13122; KEGG R08894

Enzymes curated in Swiss-Prot (3 proteins, 3 organisms):
- Streptomyces fradiae (Streptomyces roseoflavus): neoD, 2-deoxystreptamine N-acetyl-D-glucosaminyltransferase (Q53U18; experimental; PMID:18311744)
- Streptomyces kanamyceticus: kanF, 2-deoxystreptamine glucosyltransferase (Q65CC1; experimental; PMID:21983602)
- Niallia circulans (Bacillus circulans): btrM, 2-deoxystreptamine N-acetyl-D-glucosaminyltransferase (Q4H4F8)

Literature: PMID:18311744, PMID:21983602
